EC 1.17.99.8: limonene dehydrogenase (BRENDA)
MetaCyc pathways: limonene degradation IV (anaerobic)

Petasch, J.; Disch, E.M.; Markert, S.; Becher, D.; Schweder, T.; Huttel, B.; Reinhardt, R.; Harder, J. The oxygen-independent metabolism of cyclic monoterpenes in Castellaniella defragrans 65Phen (2014), BMC Microbiol., 14, 164 .
Organisms: Castellaniella defragrans, Castellaniella defragrans 65Phen
Protein: ctmA (W8X9R6), ctmB (W8X092) (W8X9R6: CtmA, W8X092: CtmB) [Castellaniella defragrans, Castellaniella defragrans 65Phen]
Natural substrates and products: (R)-limonene + H2O + acceptor -> (+)-perillyl alcohol + reduced acceptor (the enzyme is involved in degradation pathway of monocyclic limonene) [Castellaniella defragrans, Castellaniella defragrans 65Phen]; (S)-limonene + H2O + acceptor -> (-)-perillyl alcohol + reduced acceptor (the enzyme is involved in degradation pathway of monocyclic limonene) [Castellaniella defragrans, Castellaniella defragrans 65Phen]
Substrates and products: (R)-limonene + H2O + acceptor -> (+)-perillyl alcohol + reduced acceptor [Castellaniella defragrans, Castellaniella defragrans 65Phen]; (S)-limonene + H2O + acceptor -> (-)-perillyl alcohol + reduced acceptor [Castellaniella defragrans, Castellaniella defragrans 65Phen]

Puentes-Cala, E.; Liebeke, M.; Markert, S.; Harder, J. Limonene dehydrogenase hydroxylates the allylic methyl group of cyclic monoterpenes in the anaerobic terpene degradation by Castellaniella defragrans (2018), J. Biol. Chem., 293, 9520-9529 .
Organisms: Castellaniella defragrans, Castellaniella defragrans 65Phen
Protein: ctmA (W8X9R6), ctmB (W8X092) (W8X9R6: CtmA, W8X092: CtmB) [Castellaniella defragrans, Castellaniella defragrans 65Phen]
Natural substrates and products: (R)-limonene + H2O + acceptor -> (+)-perillyl alcohol + reduced acceptor (the in vivo electron acceptor may be a heterodimeric electron transfer flavoprotein (ETF)) [Castellaniella defragrans, Castellaniella defragrans 65Phen]; (S)-limonene + H2O + acceptor -> (-)-perillyl alcohol + reduced acceptor (the in vivo electron acceptor may be a heterodimeric electron transfer flavoprotein (ETF). The in vivo electron acceptor may be a heterodimeric electron transfer flavoprotein (ETF)) [Castellaniella defragrans, Castellaniella defragrans 65Phen]
Substrates and products: (+)-p-menth-1-ene + H2O + ferrocenium hexafluorophosphate -> [(4S)-4-(propan-2-yl)cyclohex-1-en-1-yl]methanol + reduced ferrocenium hexafluorophosphate [Castellaniella defragrans, Castellaniella defragrans 65Phen]; (R)-(-)-alpha-phellandrene + ferrocenium hexafluorophosphate -> ? + reduced ferrocenium hexafluorophosphate [Castellaniella defragrans, Castellaniella defragrans 65Phen]; (R)-limonene + H2O + ferrocenium hexafluorophosphate -> (+)-perillyl alcohol + reduced ferrocenium hexafluorophosphate (hydroxylates the R- and S-enantiomers at a similar rate) [Castellaniella defragrans]; (S)-limonene + H2O + ferrocenium hexafluorophosphate -> (-)-perillyl alcohol + reduced ferrocenium hexafluorophosphate (hydroxylates the R- and S-enantiomers at a similar rate) [Castellaniella defragrans]; alpha-terpinene + ferrocenium hexafluorophosphate -> ? + reduced ferrocenium hexafluorophosphate [Castellaniella defragrans]; limonene + H2O + ferrocenium hexafluorophosphate -> perillyl alcohol + reduced ferrocenium hexafluorophosphate (hydroxylates the R- and S-enantiomers at a similar rate) [Castellaniella defragrans]; the native enzyme (CtmAB) oxidizes a wide range of monocyclic monoterpenes containing the allylic methyl group motif (1-methyl-cyclohex-1-ene) [Castellaniella defragrans, Castellaniella defragrans 65Phen]; perillyl alcohol + dithiothreitol -> limonene + H2O + dithiothreitol S-oxide [Castellaniella defragrans]; terpinolene + ferrocenium hexafluorophosphate -> ? + reduced ferrocenium hexafluorophosphate (low activity) [Castellaniella defragrans]
Cofactors: FAD (each subunit (CtmA and CtmB) carries a flavin cofactor) [Castellaniella defragrans]
KM: 0.018 mM for limonene (pH 8.0, 28°C) [Castellaniella defragrans]; 0.043 mM for limonene (pH 8.0, 40°C) [Castellaniella defragrans]; 0.392 mM for perillyl alcohol (pH 8.0, 28°C) [Castellaniella defragrans]; 0.487 mM for perillyl alcohol (pH 8.0, 40°C) [Castellaniella defragrans]
kcat/KM: 0.0053 mM-1 s-1 for perillyl alcohol (pH 8.0, 28°C) [Castellaniella defragrans]; 0.0103 mM-1 s-1 for perillyl alcohol (pH 8.0, 40°C) [Castellaniella defragrans]; 47 mM-1 s-1 for limonene (pH 8.0, 28°C) [Castellaniella defragrans]; 63 mM-1 s-1 for limonene (pH 8.0, 40°C) [Castellaniella defragrans]
Localisation: cytoplasm [Castellaniella defragrans]
Subunits: heterodimer (1 * 60700 (CtmB) + 1 * 61700 (CtmA), SDS-PAGE) [Castellaniella defragrans]
Molecular weight: 152000 Da (gel filtration) [Castellaniella defragrans]
pH range: 7.5-8 (potassium phosphate buffer) [Castellaniella defragrans]
Temperature optimum: 40 °C [Castellaniella defragrans]
Cloning: expression in Escherichia coli [Castellaniella defragrans]
Names used: ctmAB [Castellaniella defragrans]; limonene:ferrocenium oxidoreductase [Castellaniella defragrans]